Organism: Homo sapiens
EC: 3.4.22.54
Location: Cytoplasm
General function: Involved in calcium-dependent cysteine-type endopeptidase activity
Specific function: Calcium-regulated non-lysosomal thiol-protease
Domains: Calpain_III (PF01067), Peptidase_C2 (PF00648)

## Associated metabolites
Calcium

## Gene Ontology
Component: intracellular; cell part
Function: cation binding; calcium-dependent cysteine-type endopeptidase activity; cysteine-type endopeptidase activity; endopeptidase activity; peptidase activity, acting on l-amino acid peptides; peptidase activity; calcium ion binding; hydrolase activity; catalytic activity; binding; metal ion binding; ion binding
Process: macromolecule metabolic process; metabolic process; protein metabolic process; proteolysis

## References
PMID 15489334, PMID 16572171, PMID 7720071, PMID 2555341, PMID 14583192, PMID 10330340, PMID 8624690, PMID 9150160, PMID 9266733, PMID 9762961, PMID 9452114, PMID 9655129, PMID 9771675

Protein: Calpain-3 (gene CAPN3, UniProt P20807, HMDBP07546, locus 15q15.1); also called CANP 3, Calcium-activated neutral proteinase 3, Calpain L3, Calpain p94, Muscle-specific calcium-activated neutral protease 3, New calpain 1, nCL-1